The Sulfate Transporter (CysZ) Family (TC 2.A.121)

Transporter Classification Database family. Class 2: Electrochemical Potential-driven Transporters; subclass 2.A: Porters (uniporters, symporters, antiporters). 28 transport systems.

2.A.121.1.1  Sulfate transporter, CysZ. Part of the cysteine biosynthetic pathway; allosterically inhibited by the biosynthetic intermediate, sulfite (Zhang et al. 2014).
  Example: CysZ of E. coli (POA6J3) [Proteobacteria]
  Substrates: sulfate
  Protein: cysZ (P0A6J3) - Sulfate transporter CysZ - Escherichia coli (strain K12) - 5 TMS - Cell inner membrane / Multi-pass membrane protein
  PMIDs: 9205837, 9278503, 16738553, 9008158, 3290198, 3062311, 15919996
  Pfam: PF04401

2.A.121.1.2  CysZ homologue
  Example: CysZ homologue of Streptomyces coelicolor [Actinobacteria]
  Protein: Q9RDP2 - Putative integral membrane protein - Streptomyces coelicolor (strain ATCC BAA-471 / A3(2) / M145) - 4 TMS

2.A.121.1.3  Uncharacterized protein, CysZ homologue.
  Example: CysZ homologue of Idiomarina loihiensis [Proteobacteria]
  Protein: Q5QUJ8 - Uncharacterized protein involved in cysteine biosynthesis - Idiomarina loihiensis (strain ATCC BAA-735 / DSM 15497 / L2-TR) - 4 TMS
  Structures: 3TX3

2.A.121.1.4  Sulfate uptake porter of 246 aas and 4 or 5 TMSs. CysZ from Pseudomonas denitrificans assembles as a trimer of antiparallel dimers, and the CysZ structures from two other species recapitulate dimers from this assembly. Mutational studies highlighted the functional relevance of conserved CysZ residues (Assur Sanghai et al. 2018).
  Example: CysZ of Pseudomonas denitrificans
  Substrates: sulfate
  Protein: M4XKU7 - Sulfate transporter CysZ - Pseudomonas sp. ATCC 13867 - 4 TMS - Cell inner membrane / Multi-pass membrane protein
  Structures: 6D9Z

2.A.121.2.1  Putative sulfate uptake transporter of 5 TMSs, YAL018c
  Example: FungiYAL018c of Saccharomyces cerevisiae (P31379)
  Substrates: sulfate
  Protein: LDS1 (P31379) - Outer spore wall protein LDS1 - Saccharomyces cerevisiae (strain ATCC 204508 / S288c) (Baker's yeast) - 6 TMS - Membrane / Multi-pass membrane protein
  PMIDs: 1561836, 8458570, 7731988, 16847258

2.A.121.2.2  The Rrt8p protein of 342 aas.
  Example: Rrt8p of Saccharomyces cerevisiae (Q08219) [Fungi]
  Protein: RRT8 (Q08219) - Outer spore wall protein RRT8 - Saccharomyces cerevisiae (strain ATCC 204508 / S288c) (Baker's yeast) - 6 TMS - Membrane / Multi-pass membrane protein
  PMIDs: 9169874, 12844361, 14562095, 16847258, 19270272

2.A.121.2.3  Uncharacterized protein of 429 aas and 5 TMSs.
  Example: UP of Aspergillus niger (E2PST1) [Fungi]
  Protein: E2PST1 - Putative uncharacterized protein An07g06140 - Aspergillus niger (strain CBS 513.88 / FGSC A1513) - 5 TMS
  PMIDs: 2405251, 10436161, 11139496, 17259976

2.A.121.2.4  CysZ homologue
  Example: CysZ homologue of Fusarium oxysporum [Eukaryotes]
  Protein: F9FCI2 - Uncharacterized protein - Fusarium oxysporum (strain Fo5176) (Panama disease fungus) - 4 TMS

2.A.121.2.5  The YOL047C protein
  Example: YOL047C of Saccharomyces cerevisiae (Q08218) [Yeast]
  Protein: LDS2 (Q08218) - Outer spore wall protein LDS2 - Saccharomyces cerevisiae (strain ATCC 204508 / S288c) (Baker's yeast) - 5 TMS - Membrane / Multi-pass membrane protein
  PMIDs: 9169874, 10734188, 14562095, 14562106

2.A.121.2.6  Putative sulfate uptake porter of 288 aas and 4 or 5 TMSs.
  Example: CysZ homologue of Neurospora crassa [Fungi]
  Substrates: sulfate
  Protein: Q6MVD5 - Putative uncharacterized protein B13D15.090 - Neurospora crassa - 4 TMS

2.A.121.2.7  Uncharacterized protein of 261 aas and 4 or 5 TMSs.
  Example: UP of Phytophthora parasitica
  Protein: ETL92869.1 - hypothetical protein L917_08898 - Phytophthora parasitica - 3 TMS

2.A.121.2.8  Uncharacterized protein of 226 aas and 4 or 5 TMSs.
  Example: UP of Ashbya gossypii (Yeast) (Eremothecium gossypii)
  Protein: Q75BI8 - ACR283Wp - Ashbya gossypii (strain ATCC 10895 / CBS 109.51 / FGSC 9923 / NRRL Y-1056) (Yeast) - 4 TMS

2.A.121.2.9  Uncharacterized protein of 309 aas and 5 TMSs
  Example: UP of Pseudomassariella vexata
  Protein: ORY60915.1 - hypothetical protein BCR38DRAFT_442906 - Pseudomassariella vexata - 5 TMS

2.A.121.2.10  Uncharacterized protein of 367 aas and 4 or 5 TMSs
  Example: UP of Tremella mesenterica
  Protein: XP_007000960.1 - hypothetical protein TREMEDRAFT_41834 - Tremella mesenterica DSM 1558 - 4 TMS

2.A.121.2.11  Uncharacterized protein of 288 aas and 4 or 5 TMSs
  Example: UP of Phlebiopsis gigantea
  Protein: KIP07117.1 - hypothetical protein PHLGIDRAFT_106059 - Phlebiopsis gigantea 11061_1 CR5-6 - 4 TMS

2.A.121.2.12  Uncharacterized protein of 282 aas and 5 TMSs.
  Example: UP of Neolentinus lepideus
  Protein: KZT24795.1 - hypothetical protein NEOLEDRAFT_1134439 - Neolentinus lepideus HHB14362 ss-1 - 5 TMS

2.A.121.2.13  Uncharacterized protein of 345 aas and 5or 6 TMSs.
  Example: UP of Mortierella verticillata
  Protein: KFH67919.1 - hypothetical protein MVEG_06650 - Mortierella verticillata NRRL 6337 - 4 TMS

2.A.121.3.1  Etoposide-induced protein 2.4, isoform 1, Ei24, or p53-induced gene 8 protein, PIG8. This protein is a apoptosis/autophagy factor (Rømer et al. 2008; Bahk et al. 2010).
  Example: Ei24 or Homo sapiens [Animals]
  Protein: EI24 (O14681) - Etoposide-induced protein 2.4 homolog - Homo sapiens (Human) - 6 TMS - Nucleus membrane / Multi-pass membrane protein

2.A.121.3.2  Uncharacterized protein
  Example: CysZ homologue of Monosiga brevicollis [Choanoflagellida (Eukaryote)]
  Protein: A9UP86 - Predicted protein - Monosiga brevicollis (Choanoflagellate) - 5 TMS

2.A.121.3.3  Ei24 superfamily homologue
  Example: Ei24 homologue of Arabidopsis thaliana [Plants]
  Protein: At4g06676 (Q5BPL5) - Protein EI24 homolog - Arabidopsis thaliana (Mouse-ear cress) - 7 TMS

2.A.121.4.1  The bacterial 4TMS CysZ homologue
  Example: CysZ homologue of Campylobacter coli (E0QD93) [ε-Proteobacteria]
  Protein: E0QD93 - Integral membrane protein - Campylobacter coli JV20 - 4 TMS

2.A.121.4.2  5TMS Hypothetical protein, HP
  Example: HP of Helicobacter pylori (E6S4S3) [ε-Proteobacteria]
  Protein: E6S4S3 - Putative uncharacterized protein - Helicobacter pylori (strain 35A) - 5 TMS

2.A.121.4.3  Unnamed protein
  Example: Unnamed protein of Bartonella clarridgeiae (E6YFT5) [α-Proteobacteria]
  Protein: E6YFT5 - Putative uncharacterized protein - Bartonella clarridgeiae (strain CIP 104772 / 73) - 5 TMS

2.A.121.4.4  CysZ homologue
  Example: CysZ homologue of Sideroxydans lithotrophicus [β-Proteobacteria]
  Protein: D5CR85 - Transmembrane protein - Sideroxydans lithotrophicus (strain ES-1) - 5 TMS

2.A.121.4.5  Uncharacterized protein of 298 aas and 7 TMSs
  Example: UP of Nautilia profundicola [Proteobacteria]
  Protein: B9L883 - Putative membrane protein - Nautilia profundicola (strain ATCC BAA-1463 / DSM 18972 / AmH) - 7 TMS

2.A.121.4.6  Uncharacterized protein of 231 aas and 5 TMSs
  Example: UP of Leptospira interogans [Spirochaetes]
  Protein: Q8EZV9 - Putative uncharacterized protein - Leptospira interrogans serogroup Icterohaemorrhagiae serovar Lai (strain 56601) - 5 TMS

2.A.121.4.7  Uncharacterized protein of 389 aas and 11 TMSs
  Example: UP of Bacteroides clarus [Bacteroidetes]
  Protein: R6L3Z4 - Uncharacterized protein - Bacteroides clarus CAG:160 - 11 TMS

2.A.121.4.8  UP of 279 aas and 8 TMSs
  Example: UP of Lokiarchaeum sp. GC14_75
  Protein: KKK46485 - KKK46485.1 hypothetical protein Lokiarch_01440 - Lokiarchaeum sp. GC14_75 - 8 TMS